SSR1 (signal sequence receptor, alpha)
Signalling relations curated in SPIKE. Organism: Homo sapiens.

Interacts with: IKBKE (Y2H) [PMID 17145710, 17353931]; DKC1 (IP) [PMID 16169070]; PTN (IP) [PMID 16169070, 16713569]; VHL (Y2H) [PMID 17145710]; PTP4A3 (Y2H) [PMID 17145710, 17353931]; EEF1A1 (IP) [PMID 16169070]; CCR5 (Y2H) [PMID 17145710]; HLA-B (Y2H) [PMID 17145710, 17353931]; CANX (IP) [PMID 17380188]; BRF2 (Y2H) [PMID 17145710, 17353931]; SSR4 (IP) [PMID 17380188]; UTP14A (IP) [PMID 16169070]; SEC61B (IP) [PMID 17380188]; SERPINA1 (IP) [PMID 17380188]; EDEM1 (IP) [PMID 17380188]